Automatic matches of the figure's words to Homo sapiens gene names (unchecked): FAS, ENO1, PLG, NLRP3, FOXP3, MYC, GAPDH

Caption: Immunometabolism in innate immune cells. (A) Challenging innate immune cells with either exogenous (LPS, β-glucan) or endogenous (IL-4) stimuli leads to metabolic reprogramming, which involves changes in pathways as glycolysis, FAO/FAS, OxPhos, etc. These shifts in metabolism provide cells with energy and building blocks to develop their functions. (B) Metabolic enzymes regulate immune responses at many levels, including their moonlighting functions. They can act as transcription/translation facilitators (ENO1, PKM2, GAPDH, LDH), immune receptors or activators (HK) or facilitators of immune cell migration (ENO1). bNAG, bacterial N-acetylglucosamine; ECM, extracellular matrix; ENO1, enolase 1; FAO, fatty acid oxidation; FAS, fatty acid synthesis; GAPDH, glyceraldehyde dehydrogenase; HK, hexokinase; LDH, lactate dehydrogenase; OxPhos, oxidative phosphorylation; PKM2, pyruvate kinase M2; PLG, plasminogen; PLIN, plasmin; PPP, pentose phosphate pathway; TCA, tricarboxylic acid. Created with BioRender.com (last accessed 12 January 2022).
Paper: Role of Cellular Metabolism during Candida-Host Interactions. Aize Pellon, et al. Pathogens. 2022 Feb;11(2):184. PMC8875223, F1
Pathway figure: Cellular Metabolism during Candida-Host Interactions
